A lipid-related gene of Homo sapiens (LIPID MAPS Proteome Database).

EC Number: 3.1.1.5
Summary: This gene encodes a phospholipase that deacetylates intracellular phosphatidylcholine to produce glycerophosphocholine. It is thought to function in neurite outgrowth and process elongation during neuronal differentiation. The protein is anchored to the cytoplasmic face of the endoplasmic reticulum in both neurons and non-neuronal cells. Mutations in this gene result in autosomal recessive spastic paraplegia, and the protein is the target for neurodegeneration induced by organophosphorus compounds and chemical warfare agents. Multiple transcript variants encoding different isoforms have been found for this gene. [provided by RefSeq, Oct 2009]
Catalytic Activity: 2-lysophosphatidylcholine + H(2)O = glycerophosphocholine + a carboxylate.
Disease: Boucher-Neuhauser syndrome (BNHS) [MIM
Disease: Spastic paraplegia 39, autosomal recessive (SPG39) [MIM
Enzyme Regulation: Inhibited by a series a OPs such as mipafox (MPX), phenyl saligenin phosphate (PSP), phenyl dipentyl phosphinate (PDPP), diisopropyl fluorophosphate and paraoxon.
Function: Phospholipase B that deacylates intracellular phosphatidylcholine (PtdCho), generating glycerophosphocholine (GroPtdCho). This deacylation occurs at both sn-2 and sn-1 positions of PtdCho. Its specific chemical modification by certain organophosphorus (OP) compounds leads to distal axonopathy.
Ptm: Glycosylated.
Similarity: Belongs to the NTE family.
Similarity: Contains 1 patatin domain.
Similarity: Contains 3 cyclic nucleotide-binding domains.
Subcellular Location: Endoplasmic reticulum membrane ; Single-pass type I membrane protein ; Cytoplasmic side . Note=Anchored to the cytoplasmic face of the endoplasmic reticulum by its amino-terminal transmembrane segment.
Tissue Specificity: Expressed in brain, placenta, kidney, neuron and skeletal muscle.
KEGG pathways: Glycerophospholipid metabolism
GO function: lysophospholipase activity (IEA)
GO process: angiogenesis (IEA); cell death (IEA); lipid catabolic process (IEA); organ morphogenesis (IEA); phosphatidylcholine metabolic process (IEA)
GO component: endoplasmic reticulum (IEA); integral component of membrane (IEA); membrane (IDA)
Domains: Acyl transferase/acyl hydrolase/lysophospholipase; Cyclic nucleotide-binding domain; Cyclic nucleotide-binding-like; Lysophospholipase patatin, conserved site; Patatin/Phospholipase A2-related; RmlC-like jelly roll fold

The entry described above is PNPLA6, patatin-like phospholipase domain containing 6 (Homo sapiens).